S-adenosyl-L-methionine biosynthesis in Amoeba proteus (Amoeba) (Chaos diffluens)

Class: Amino-acid biosynthesis

Sub-pathway: S-adenosyl-L-methionine from L-methionine
Step 1 of 1: S-adenosylmethionine synthase, gene metK, UniProt O09486, EC 2.5.1.6
  L-methionine + ATP + H2O = S-adenosyl-L-methionine + phosphate + diphosphate [RHEA:21080]
  Cofactors: Mg(2+), K(+)
  Location: Cytoplasm
  Evidence for the pathway: by similarity
